Automatic matches of the figure's words to Homo sapiens gene names (unchecked): TGFB1, TGFB2, TGFB3, BMPR2, BMP1, BMP2, BMP3, BMP4, BMP5, BMP6, BMP7, BMP8A, BMP8B, BMP10, BMP15, GDF1, GDF2, GDF3, GDF5, GDF6, GDF7, SMAD4, SMAD1, GARS1, FKBP1A, FKBP1AP1, FKBP1AP2, FKBP1AP3, FKBP1AP4

Caption: The TGF-β Signaling Pathway. In the TGF-β ON state (left), a BMP dimer binds to two BMPRI and two BMPRII to from a hetero-tetrameric complex. The Type II receptor phosphorylates the Type I receptor (not shown), which removes the inhibitory FKBP12 protein. An R-SMAD, such as SMAD1, binds the Type I receptor and is phosphorylated. The phosphorylated R-SMAD then forms a hetero-trimeric complex with SMAD4, the Co-SMAD and another SMAD1. The complex migrates to the nucleus where it binds the DNA and influences target gene expression. In the TGF-β OFF state (center), the BMP dimer is bound by Noggin which blocks binding to the Type II or Type I BMP receptors. The receptors remain unassociated, which prevents the phosphorylation of BMPRI. Therefore, BMPRI remains bound by FKBP12, which inhibits the phosphorylation of the R-SMAD. SMAD4 does not form a complex with the R-SMAD. In Colon Cancer (right), with a mutated SMAD4, the BMP ligand remains capable of inducing hetero-tetramer formation and phosphorylation of the R-SMAD. However, the mutation inhibits formation of the Co-SMAD::R-SMAD complex and the R-SMAD and Co-SMAD is therefore in grey. SMAD1 may migrate to the nucleus alone, however the intended function of the Co-SMAD::R-SMAD complex is not performed.
Paper: Shifting the Focus of Signaling Abnormalities in Colon Cancer. Markus A. Brown, et al. Cancers (Basel). 2022 Feb;14(3):784. PMC8834070, F3
Pathway figure: Shifting the Focus of Signaling Abnormalities in Colon Cancer
